Ortholog: small nucleolar RNA SNORA8
KEGG ortholog K26323
Symbol: SNORA8, ACA8

Functional classification:
* KEGG Orthology (KO) > Brite Hierarchies > Protein families: genetic information processing > Ribosome biogenesis
* KEGG Orthology (KO) > Brite Hierarchies > RNA family > Non-coding RNAs
* Ribosome biogenesis > Related small nucleolar RNAs > Box H/ACA snoRNAs > SnoRNAs act as guides for pseudouridynation
* Non-coding RNAs > Small non-coding RNA > Small nucleolar RNA

Genes in model organisms:
* Homo sapiens (human): 124900222, 124900223, 124900398, 124900495, SNORA8
* Mus musculus (house mouse): Gm25791, Gm26236
* Rattus norvegicus (rat): 120093952, 120094454, 120094455, 120095410, 120100359, Snora8

References:
* Kiss AM et al. Human box H/ACA pseudouridylation guide RNA machinery. Mol Cell Biol 24:5797-807 (2004) doi:10.1128/MCB.24.13.5797-5807.2004
